# SIPA1L1
Type: protein
Organism: Homo sapiens
Identifier: O43166
Protein name: Signal-induced proliferation-associated 1-like protein 1

Curated causal relations that act on it:
1. UBE3A (Ubiquitin-protein ligase E3A) destabilizes SIPA1L1 by polyubiquitination.
  Evidence (PMID 12036950; in vitro): the purified E6AP enhanced the ubiquitination and degradation of E6TP1 in the presence of E6 in vitro. Additionally, the expression of a dominant-negative E6AP mutant (C833A) in cells inhibited the E6-induced degradation of E6TP1. These findings demonstrate that the E6-induced decrease in the levels of E6TP1 protein involves the E6AP-mediated ubiquitination followed by proteasome-dependent degradation.